Regulator: N-[(2S)-2,3-dihydroxypropyl]-3-(2-fluoro-4-iodoanilino)-4-pyridinecarboxamide
Type: chemical
Organism: Homo sapiens
Identifier: CHEBI:94793

Targets:
- N-[(2S)-2,3-dihydroxypropyl]-3-(2-fluoro-4-iodoanilino)-4-pyridinecarboxamide (chemical) down-regulates MAP2K1 by chemical inhibition. Other
- N-[(2S)-2,3-dihydroxypropyl]-3-(2-fluoro-4-iodoanilino)-4-pyridinecarboxamide (chemical) down-regulates MAP2K2 by chemical inhibition. Other
- N-[(2S)-2,3-dihydroxypropyl]-3-(2-fluoro-4-iodoanilino)-4-pyridinecarboxamide (chemical) down-regulates MEK1/2 (protein family) by chemical inhibition. Other